# Transferred to 4.2.3.10
EC 4.6.1.8
Class: Lyases > Phosphorus-oxygen lyases > Phosphorus-oxygen lyases (only sub-subclass identified to date)

Comment:
  Transferred entry: (-)-endo-fenchol synthase. Now EC 4.2.3.10, (-)-endo-fenchol synthase

History:
  EC 4.6.1.8 created 1992, deleted 2000
